EC 1.1.1.1: alcohol dehydrogenase (BRENDA) (part 22 of 39)

KM (continued):
- 1.5 mM for ethanol (isoenzyme alpha,alpha); Homo sapiens [Bosron 1983]
- 1.5 mM for ethanol (mutant C257L, pH 8.0, 60°C); Geobacillus stearothermophilus [Kirmair 2015]
- 1.5 mM for R-(+)-trans-bicyclo(2.2.1)-heptanol; Scaptodrosophila lebanonensis [Winberg 1986]
- 1.51 mM for NAD+ (cosubstrate ethanol, pH 8, 60°C); Geobacillus thermodenitrificans [Liu 2009]
- 1.6 mM for 1-butanol (mutant enzyme W95L/N249Y, in 0.1 M glycine-NaOH buffer (pH 10.5), at 65°C); Saccharolobus solfataricus [Pennacchio 2009]
- 1.6 mM for 3-Pentanol; Equus caballus [Adolph 1991]
- 1.6 mM for butan-2-ol; Drosophila virilis [Juan 1981]
- 1.6 mM for ethanol (isoenzyme beta1,beta1); Homo sapiens [Bosron 1983]
- 1.6 mM for NAD+ (pH 8.8, 45°C, mutant enzyme G211InsS); Pyrococcus furiosus [Solanki 2017]
- 1.6 mM for Octanol (isoenzyme ADH-2, pH 7.5); Rattus norvegicus [Julia 1987]
- 1.64 mM for ethanol; Pseudomonas aeruginosa [Nosova 1997]
- 1.65 mM for 1,2-propanediol; Methylorubrum extorquens [Koutsompogeras 2006]
- 1.65 mM for NAD+ (pH 10.5, 25°C); Arabidopsis thaliana [Cheng 2013]
- 1.7 mM for 1-propanol (mutant enzyme N249Y, at 65°C); Saccharolobus solfataricus [Giordano 1999]
- 1.7 mM for ethanol (isoenzyme III); Hordeum vulgare [Mayne 1985]
- 1.7 mM for ethanol (isoenzyme alpha,gamma1); Homo sapiens [Wagner 1983]
- 1.7 mM for ethanol (isoenzyme gamma2,gamma2); Homo sapiens [Bosron 1983]
- 1.7 mM for NAD+ (pH 10, 60°C); Pyrobaculum calidifontis [Ashraf 2017a]
- 1.8 mM for acetaldehyde; Megalodesulfovibrio gigas [Hensgens 1993]
- 1.8 mM for ethanol; Homo sapiens [Herrera 1983]
- 1.8 mM for NAD+ (mutant W49F/W167Y, 30°C, pH not specified in the publication); Geobacillus stearothermophilus [Meadows 2014]
- 1.87 mM for ethanol (isoenzyme 3); Rattus norvegicus [Mezey 1983]
- 1.87 mM for propan-2-ol; Drosophila melanogaster [Juan 1981]
- 1.9 mM for 1-Pentanol (mutant enzyme W95L/N249Y, in 0.1 M glycine-NaOH buffer (pH 10.5), at 65°C); Saccharolobus solfataricus [Pennacchio 2009]
- 1.9 mM for acetaldehyde (pH 8.5); Crocus sativus [Hadizadeh 2004]
- 1.9 mM for butan-1-ol; Scaptodrosophila lebanonensis [Winberg 1986]
- 1.9 mM for Cyclohexanol (mutant enzyme N249Y, at 65°C); Saccharolobus solfataricus [Giordano 1999]
- 1.9 mM for Hexanol (recombinant isozyme ADH1, pH 10.5, 25°C); Mus musculus [Martras 2004b]
- 1.9 mM for propan-1-ol; Scaptodrosophila lebanonensis [Winberg 1986]
- 1.92 mM for (R)-2-octanol; Equus caballus [Adolph 1991]
- 1.99 mM for propan-2-ol; Drosophila virilis [Juan 1981]
- 10 mM for NAD+ (mutant V260A, 30°C, pH not specified in the publication); Geobacillus stearothermophilus [Meadows 2014]
- 10.1 mM for benzyl alcohol (mutant Y25A/W49F/W87F/V260A, 30°C, pH not specified in the publication); Geobacillus stearothermophilus [Meadows 2014]
- 10.2 mM for NAD+ (mutant W49F/W87F/V260A, 30°C, pH not specified in the publication); Geobacillus stearothermophilus [Meadows 2014]
- 10.3 mM for n-Pentanal (33°C, pH 8); Corynebacterium glutamicum R [Kotrbova-Kozak 2007]
- 10.4 mM for ethanol (pH 9.0, 60°C, recombinant enzyme); Oenococcus oeni [Elleuche 2013]
- 10.4 mM for methanol; Homo sapiens [Woronick 1975]
- 10.6 mM for ethanol; Escherichia coli [Nosova 1997]
- 10.6 mM for ethanol (recombinant allozyme Val308, pH 7.5, 25°C); Homo sapiens [Stroemberg 2002]
- 10.9 mM for benzyl alcohol (mutant Y25A/W49F/W87F, 30°C, pH not specified in the publication); Geobacillus stearothermophilus [Meadows 2014]
- 100 mM for 2,3-Butanediol (pH 8.8, 45°C, mutant enzyme G211S, cofactor: NAD+); Pyrococcus furiosus [Solanki 2017]
- 105 mM for NADH (isoenzyme beta2,beta2, 0.1 M sodium phosphate buffer, pH 7.5, 25°C); Homo sapiens [Burnell 1989]
- 11 mM for p-methoxybenzyl alcohol (isozyme ADH1, in the presence of 2 mM NAD+, in 83 mM potassium phosphate, 40 mM KCl, and 0.25 mM EDTA buffer, pH 7.3, at 30°C); Saccharomyces cerevisiae [Pal 2009]
- 11 mM for Vanillyl alcohol; Homo sapiens [Wagner 1984]
- 11.2 mM for 2,2,2-trifluoroacetophenone (65°C); Thermus thermophilus [Pennacchio 2008]
- 11.2 mM for 2,2,2-trifluoroacetophenone (pH 10.5, 65°C); Thermus thermophilus [Pennacchio 2008]
- 11.46 mM for 2-propanol; Fragaria x ananassa [Koutsompogeras 2006]
- 11.5 mM for 1,2-propanediol (pH 8.0, 60°C, recombinant enzyme); Oenococcus oeni [Elleuche 2013]
- 11.5 mM for acetaldehyde (pyrazole-insensitive enzyme, pH 7.0); Saimiri sciureus [Dafeldecker 1981a]
- 11.7 mM for (R)-2-pentanol (mutant enzyme W95L/N249Y, in 0.1 M glycine-NaOH buffer (pH 10.5), at 65°C); Saccharolobus solfataricus [Pennacchio 2009]
- 11.8 mM for Pentanol (mutant enzyme W54L); Equus caballus [Weinhold 1995]
- 11.9 mM for 2',3',4',5',6'-pentafluoroacetophenone (65°C, pH 5.0); Sulfolobus acidocaldarius [Pennacchio 2013a]
- 11.9 mM for 2-butanol (33°C, pH 8); Corynebacterium glutamicum R [Kotrbova-Kozak 2007]
- 110 mM for 2,3-Butanediol (pH 8.8, 45°C, mutant enzyme G211InsG, cofactor: NAD+); Pyrococcus furiosus [Solanki 2017]
- 1100 mM for 2,3-Butanediol (pH 8.8, 45°C, mutant enzyme G211InsS, cofactor: NAD+); Pyrococcus furiosus [Solanki 2017]
- 118 mM for ethanol (pH 6.1); Equus caballus [Pietruszko 1982]
- 12 mM for 2,3-Butanediol (pH 8.8, 45°C, wild-type enzyme, cofactor: NAD+); Pyrococcus furiosus [Solanki 2017]
- 12 mM for D-gluconate (at pH 7.9 and 25°C); Sphingomonas sp. A1 [Beer 2018]
- 12 mM for ethanol; Triticum turgidum, Triticum monococcum [Langston 1980, Langston 1979]
- 12 mM for ethanol (pH 7.5, 25°C, Co-ADH); Saccharomyces cerevisiae [Vanni 2002]
- 12 mM for methanol (pyrazole-sensitive enzyme, pH 7.5); Saimiri sciureus [Dafeldecker 1981a]
- 12.1 mM for 1-phenyl-1,2-propanedione (65°C, pH 5.5); Sulfolobus acidocaldarius [Pennacchio 2010a]
- 12.1 mM for ethanol (40°C, pH 9.0); Saccharomyces cerevisiae [Kazuoka 2007]
- 12.4 mM for NAD+ (mutant enzyme N249Y, at 65°C, in the presence of benzyl alcohol); Saccharolobus solfataricus [Giordano 1999]
- 12.7 mM for acetaldehyde (isozyme ADH4, at 21-23°C); Homo sapiens [Kollock 2008]
- 12.9 mM for benzyl alcohol (mutant W49F/W87F/V260A, 30°C, pH not specified in the publication); Geobacillus stearothermophilus [Meadows 2014]
- 120 mM for (S)-2-butanol; Homo sapiens [Kedishvili 1995]
- 120 mM for ethanol (0.1 M glycine-NaOH buffer, pH 10.0, 25°C); Homo sapiens [Ditlow 1984]
- 120 mM for NADP+ (pH 8.8, 45°C, mutant enzyme G211InsC); Pyrococcus furiosus [Solanki 2017]
- 121 mM for acetaldehyde (alcohol dehydrogenase domain, 60°C, pH 6.0, presence of 0.1 mM Zn2+); Parageobacillus thermoglucosidasius [Extance 2013]
- 121 mM for NADH (isoenzyme I from leaf); Hordeum vulgare [Mayne 1985]
- 13 mM for 2-dehydro-3-deoxy-D-gluconate (at pH 7.9 and 25°C); Sphingomonas sp. A1 [Beer 2018]
- 13 mM for 3-hydroxy-2-butanone (45°C, pH 6.1, cosubstrate: NADH, mutant enzyme K249G/H255R); Pyrococcus furiosus [Campbell 2010]
- 13 mM for ethanol (in presence of 0.5 mM SDS); Saccharomyces cerevisiae [Abuin 2008]
- 13 mM for ethanol (pH 8.5); Crocus sativus [Hadizadeh 2004]
- 13.4 mM for ethanol (mutant enzyme W54L); Equus caballus [Weinhold 1995]
- 13.6 mM for phenyl trifluoromethyl ketone (25°C, pH 7.0); Leifsonia sp. [Inoue 2005]
- 13.6 mM for Propanol (wilde-type enzyme ADh1); Equus caballus [Weinhold 1995]
- 13.7 mM for ethanol (pH 8.0, 60°C); Aeropyrum pernix [Hirakawa 2004]
- 13.8 mM for Hexanol (wilde-type enzyme ADh1); Equus caballus [Weinhold 1995]
- 135 mM for acetone; Equus caballus [Adolph 1991]
- 14 mM for benzaldehyde (isozyme ADH2, in the presence of 0.25 mM NADH, in 83 mM potassium phosphate, 40 mM KCl, and 0.25 mM EDTA buffer, pH 7.3, at 30°C); Saccharomyces cerevisiae [Pal 2009]
- 14 mM for benzyl alcohol (pH 8.0, 55°C); Yokenella sp. [Ying 2014]
- 14 mM for butan-2-one; Saccharolobus solfataricus [Rella 1987]
- 14 mM for cyclohexanone; Equus caballus [Pietruszko 1982]
- 14 mM for D-mannonate (at pH 7.9 and 25°C); Sphingomonas sp. A1 [Beer 2018]
- 14 mM for ethanol (in presence of 3 mM SDS); Saccharomyces cerevisiae [Abuin 2008]
- 14 mM for methanol (pyrazole-sensitive enzyme, pH 10.0); Saimiri sciureus [Dafeldecker 1981a]
- 14.1 mM for cyclohexanone; Equus caballus [Ryzewski 1977]
- 14.2 mM for 2-Pentanone; Equus caballus [Adolph 1991]
- 14.8 mM for NAD+ (mutant Y25A/W49F/W87F/V260A, 30°C, pH not specified in the publication); Geobacillus stearothermophilus [Meadows 2014]
- 15 mM for 2-butanone; Equus caballus [Adolph 1991]
- 15 mM for NADP+ (pH 8.8, 45°C, mutant enzyme G211S); Pyrococcus furiosus [Solanki 2017]
- 15.84 mM for 1,2-propanediol; Fragaria x ananassa [Koutsompogeras 2006]
- 150 mM for methanol (isoenzyme alpha,gamma1); Homo sapiens [Wagner 1983]
- 16 mM for benzyl alcohol (mutant A25Y, pH 7.0, 30°C); Moraxella sp. [Nagel 2013]
- 16 mM for D-allonate (at pH 7.9 and 25°C); Sphingomonas sp. A1 [Beer 2018]
- 16 mM for D-ribonate (at pH 7.9 and 25°C); Sphingomonas sp. A1 [Beer 2018]
- 16 mM for ethanol; Glycine max [Tihanyi 1989]
- 16 mM for ethanol (pH 8.8); Equus caballus [Pietruszko 1982]
- 16.11 mM for glycolaldehyde (pH 7.0, 30°C, with NADH); Saccharomyces cerevisiae [Ouyang 2021]
- 16.5 mM for benzyl alcohol (mutant Y25A, 30°C, pH not specified in the publication); Geobacillus stearothermophilus [Meadows 2014]
- 16.6 mM for ethyl 3-methyl-2-oxobutyrate (65°C, pH 5.0); Sulfolobus acidocaldarius [Pennacchio 2013a]
- 16.7 mM for ethanol; Saccharomyces cerevisiae [Drewke 1988]
- 1625 mM for ethanol (recombinant isozyme ADH4, pH 7.5, 25°C); Mus musculus [Martras 2004b]
- 17 mM for 1-butanol (isoenzyme ADH-1, pH 10.0); Rattus norvegicus [Julia 1987]
- 17 mM for 2,3-Butanediol (pH 8.8, 45°C, mutant enzyme G211InsS, cofactor: NADP+); Pyrococcus furiosus [Solanki 2017]
- 17 mM for ethanol (in presence of 1 mM SDS); Saccharomyces cerevisiae [Abuin 2008]
- 17 mM for ethanol (pH 7.0, temperature not specified in the publication); Kluyveromyces marxianus [Liang 2014]
- 17 mM for Hexanol; Homo sapiens [Pares 1981]
- 17.8 mM for 4-amino-1-butanol (pH 9.0, 25°C, recombinant enzyme); Equus caballus [Huang 2018]
- 18 mM for ethanol; Homo sapiens [Yin 1990]
- 18.1 mM for (S)-(-)-1-phenylethanol (65°C); Thermus thermophilus [Pennacchio 2008]
- 18.1 mM for (S)-1-phenylethanol (pH 10.5, 65°C); Thermus thermophilus [Pennacchio 2008]
- 18.6 mM for glycerol; Fragaria x ananassa [Koutsompogeras 2006]
- 18.8 mM for furfural (wild-type, pH 6.7, 30°C); Saccharomyces cerevisiae [Laadan 2014]
- 180 mM for NAD+ (isoenzyme beta2,beta2, 0.1 M sodium phosphate buffer, pH 7.5, 25°C); Homo sapiens [Burnell 1989]
- 184 mM for ethanol (carboxymethylated enzyme, at 55°C); Saccharolobus solfataricus [Raia 1996]
- 19.6 mM for 2-propanol (33°C, pH 8); Corynebacterium glutamicum R [Kotrbova-Kozak 2007]
- 19.93 mM for 1-butanol; Fragaria x ananassa [Koutsompogeras 2006]
- 19.96 mM for benzyl alcohol; Fragaria x ananassa [Koutsompogeras 2006]
- 1900 mM for Cyclohexanol (isoenzyme ADH-2, pH 10.0); Rattus norvegicus [Julia 1987]
- 193 mM for propan-2-ol (mutant enzyme W54L); Equus caballus [Weinhold 1995]
- 197 mM for Isopentanol (at pH 7.0 and 25°C); Euglena gracilis [Palma-Gutierrez 2008]
- 2 mM for benzyl alcohol (carboxymethylated enzyme, at 55°C); Saccharolobus solfataricus [Raia 1996]
- 2 mM for butan-1-ol (enzyme form ADH-3); Coturnix coturnix [Nussrallah 1989]
- 2 mM for Valeraldehyde (pH 6.0, 37°C, recombinant enzyme expressed from Hansenula polymorpha); Rhodococcus ruber [Giersberg 2012]
- 2-3 mM for benzaldehyde (in the presence of 0.25 mM NADH, in 83 mM potassium phosphate, 40 mM KCl, and 0.25 mM EDTA buffer, pH 7.3, at 30°C); Saccharomyces pastorianus [Pal 2009]
- 2.01 mM for propanone (33°C, pH 7); Corynebacterium glutamicum R [Kotrbova-Kozak 2007]
- 2.09 mM for Cyclohexanol (in 200 mM bicine, pH 9.0, at 60°C); Thermus sp. [Hoellrigl 2008]
- 2.1 mM for ethanol (in the presence of 0.025 mM Zn2+, at pH 9.5 and 37°C); Bacillus subtilis [Ashraf 2017b]
- 2.2 mM for Cyclohexanol (isoenzyme ADH-3, pH 10.0); Rattus norvegicus [Julia 1987]
- 2.29 mM for beta-NAD+ (in presence of 15 mM SDS); Saccharomyces cerevisiae [Abuin 2008]
- 2.3 mM for 12-hydroxydodecanoate (isoenzyme TT-ADH); Mesocricetus auratus [Keung 1996]
- 2.3 mM for ethanol (isozyme ADH I, pH 8.5, 25°C); Acetobacter pasteurianus [Chinnawirotpisan 2003]
- 2.4 mM for (R)-1-indanol (65°C, pH 8.0); Sulfolobus acidocaldarius [Pennacchio 2010a]
- 2.4 mM for (R)-1-indanol (pH 8.0, 65°C); Sulfolobus acidocaldarius [Pennacchio 2010a]
- 2.4 mM for 1-propanol (carboxymethylated enzyme, at 55°C); Saccharolobus solfataricus [Raia 1996]
- 2.4 mM for iso-propanol (2 mM zinc sulfate in 100 mM glycine-NaOH (pH 10.5) at 65°C); Saccharolobus solfataricus [Chong 2007]
- 2.4 mM for octanal; Homo sapiens [Wagner 1984]
- 2.44 mM for 2-propanol (pH 8.0, 60°C); Aeropyrum pernix [Hirakawa 2004]
- 2.45 mM for 1-butanol (pH 7.5, 23°C); Geobacillus stearothermophilus [Guo 2019]
- 2.46 mM for ethanol (pH 7.3, 37°C); Equus caballus [Fontaine 2002]
- 2.5 mM for 2-Buten-1-ol (isoenzyme ADH-1, pH 10.0); Rattus norvegicus [Julia 1987]
- 2.5 mM for ethanol; Sporotrichum pulverulentum [Rudge 1986]
- 2.58 mM for glycerol; Methylorubrum extorquens [Koutsompogeras 2006]
- 2.6 mM for acetaldehyde (pH 8.0, 60°C, recombinant enzyme); Oenococcus oeni [Elleuche 2013]
- 2.6 mM for n-butanol (isoenzyme TT-ADH); Mesocricetus auratus [Keung 1996]
- 2.7 mM for 2-methylpropan-1-ol; Scaptodrosophila lebanonensis [Winberg 1986]
- 2.7 mM for methyl oxo(phenyl)acetate (pH 10.5, 65°C); Thermus thermophilus [Pennacchio 2008]
- 2.7 mM for methylbenzoylformate (65°C); Thermus thermophilus [Pennacchio 2008]
- 2.8 mM for methyl o-chlorobenzoylformate (65°C, pH 5.5); Sulfolobus acidocaldarius [Pennacchio 2010a]
- 2.8 mM for methyl o-chlorobenzoylformate (pH 5.5, 65°C); Sulfolobus acidocaldarius [Pennacchio 2010a]
- 2.83 mM for acetaldehyde; Saccharomyces cerevisiae [Drewke 1988]
- 2.9 mM for p-Methoxybenzaldehyde (isozyme ADH1, in the presence of 0.1 mM NADH, in 83 mM potassium phosphate, 40 mM KCl, and 0.25 mM EDTA buffer, pH 7.3, at 30°C); Saccharomyces cerevisiae [Pal 2009]
- 2.9 mM for Propanol; Equus caballus [Ryzewski 1977]
- 2.95 mM for ethanol (pH 7.5, 23°C); Geobacillus stearothermophilus [Guo 2019]
- 20 mM for ethanol (23°C); Brassica napus [Stiborova 1979]
- 20.3 mM for Isopropanol (at pH 7.0 and 25°C); Euglena gracilis [Palma-Gutierrez 2008]
- 200 mM for 2,3-Butanediol (45°C, pH 8.8, cosubstrate: NADP+, mutant enzyme K249G/H255R); Pyrococcus furiosus [Campbell 2010]
- 200 mM for ethylene glycol (above); Pseudomonas aeruginosa [Levin 2004]
- 210 mM for Cyclohexanol (0.1 M glycine-NaOH buffer, pH 10.0, 25°C); Homo sapiens [Ditlow 1984]
- 22 mM for ethanol (mutant enzyme ADH1S-1108); Zea mays [Osterman 1993]
- 22 mM for ethanol (pH 7.6); Equus caballus [Pietruszko 1982]
- 22 mM for p-methoxybenzyl alcohol (in the presence of 2 mM NAD+, in 83 mM potassium phosphate, 40 mM KCl, and 0.25 mM EDTA buffer, pH 7.3, at 30°C); Saccharomyces pastorianus [Pal 2009]
- 22.2 mM for ethanol; Chlamydomonas moewusii [Grondal 1983]
- 220 mM for Cyclohexanol (isoenzyme ADH-1, pH 10.0); Rattus norvegicus [Julia 1987]
- 220 mM for D-arabitol (at pH 7.9 and 25°C); Sphingomonas sp. A1 [Beer 2018]
- 23 mM for Cyclohexanol (isoenzyme beta1,beta1); Homo sapiens [Wagner 1983]
- 23.5 mM for 2,2,2-trifluoroacetophenone (65°C, pH 5.5); Sulfolobus acidocaldarius [Pennacchio 2010a]
- 23.64 mM for 1,3-Propanediol (pH 7.5, 23°C); Geobacillus stearothermophilus [Guo 2019]
- 23.82 mM for 2-butanol (pH 7.5, 23°C); Geobacillus stearothermophilus [Guo 2019]
- 230 mM for 1-butanol (isoenzyme ADH-1, pH 7.5); Rattus norvegicus [Julia 1987]
- 24 mM for acetaldehyde (isozyme ADH II, pH 6.0, 25°C); Acetobacter pasteurianus [Chinnawirotpisan 2003]
- 24 mM for benzyl alcohol (in the presence of 2 mM NAD+, in 83 mM potassium phosphate, 40 mM KCl, and 0.25 mM EDTA buffer, pH 7.3, at 30°C); Saccharomyces pastorianus [Pal 2009]
- 24 mM for D-altronate (at pH 7.9 and 25°C); Sphingomonas sp. A1 [Beer 2018]
- 24 mM for D-xylonate (at pH 7.9 and 25°C); Sphingomonas sp. A1 [Beer 2018]
- 24 mM for ethanol (wild-type enzyme ADH1-1S); Zea mays [Osterman 1993]
- 24.2 mM for ethanol (pH 10.0, 50°C); Thermomicrobium roseum [Yoon 2002]
- 24.45 mM for phenylglyoxylic acid (soluble enzyme); Saccharomyces cerevisiae [Li 2008]
- 240 mM for 2,3-Butanediol (pH 8.8, 45°C, mutant enzyme G211C, cofactor: NAD+); Pyrococcus furiosus [Solanki 2017]
- 244 mM for 1-phenylethanol (pH 9.0, 70°C); Thermococcus kodakarensis [Wu 2013]
- 25 mM for ethanol (27°C); Brassica napus [Stiborova 1979]
- 25 mM for NADH (isoenzyme III from leaf); Hordeum vulgare [Mayne 1985]
- 25 mM for NADP+ (pH 8.8, 45°C, mutant enzyme G211C); Pyrococcus furiosus [Solanki 2017]
- 25.78 mM for 1-butanol; Methylorubrum extorquens [Koutsompogeras 2006]
- 255 mM for ethanol (recombinant isozyme ADH4, pH 10.5, 25°C); Mus musculus [Martras 2004b]
- 26 mM for acetaldehyde (isozyme ADH2, at 21-23°C); Homo sapiens [Kollock 2008]
- 26 mM for ethanol (pH 7.0, temperature not specified in the publication); Kluyveromyces marxianus [Liang 2014]
- 26.7 mM for 1,3-Propanediol (pH 9.0, 60°C, recombinant enzyme); Oenococcus oeni [Elleuche 2013]
- 26.9 mM for 5-amino-1-pentanol (pH 9.0, 25°C, recombinant enzyme); Equus caballus [Huang 2018]
- 260 mM for 2,3-Butanediol (pH 8.8, 45°C, mutant enzyme G211InsA, cofactor: NAD+); Pyrococcus furiosus [Solanki 2017]
- 260 mM for NADH (isoenzyme beta3,beta3, 0.1 M sodium phospahte buffer, pH 7.5, 25°C); Homo sapiens [Burnell 1989]
- 268 mM for 2-propanol (wilde-type enzyme ADh1); Equus caballus [Weinhold 1995]
- 27 mM for 1-Pentanol; Homo sapiens [Dafeldecker 1986]
- 27 mM for ethanol (enzyme form ADH II); Zymomonas mobilis [Kinoshita 1985]
- 27 mM for methanol; Saccharolobus solfataricus [Rella 1987]
- 27.5 mM for ethanol (isoenzyme I from leaf); Hordeum vulgare [Mayne 1985]
- 27.6 mM for 1-Indanone (65°C); Thermus thermophilus [Pennacchio 2008]
- 27.6 mM for 1-Indanone (pH 10.5, 65°C); Thermus thermophilus [Pennacchio 2008]
- 28 mM for acetaldehyde (pH 6.0, temperature not specified in the publication); Haloferax volcanii [Timpson 2012]
- 28 mM for ethanol; Homo sapiens [Kedishvili 1995]
- 28 mM for ethanol (isoenzyme TT-ADH); Mesocricetus auratus [Keung 1996]
- 29 mM for 2,3-Butanediol (45°C, pH 8.8, cosubstrate: NAD+, wild-type enzyme); Pyrococcus furiosus [Campbell 2010]
- 29.4 mM for benzyl alcohol (wild-type, pH 7.0, 30°C); Moraxella sp. [Nagel 2013]
- 29.4 mM for butanol (mutant enzyme W54L); Equus caballus [Weinhold 1995]
- 29.8 mM for (S)-2-butanol (mutant enzyme W95L/N249Y, in 0.1 M glycine-NaOH buffer (pH 10.5), at 65°C); Saccharolobus solfataricus [Pennacchio 2009]
- 29.9 mM for ethanol; Klebsiella pneumoniae [Nosova 1997]
- 290 mM for ethylene glycol (0.1 M glycine-NaOH buffer, pH 10.0, 25°C); Homo sapiens [Ditlow 1984]

References:
[Herrera 1983] Herrera, E.; Zorzano, A.; Fresneda, V. Comparative kinetics of human and rat liver alcohol dehydrogenase (1983), Biochem. Soc. Trans., 11, 729-730.
[Dafeldecker 1986] Dafeldecker, W.P.; Vallee, B.L. Organ-specific human alcohol dehydrogenase: isolation and characterization of isozymes from testis (1986), Biochem. Biophys. Res. Commun., 134, 1056-1063.
[Woronick 1975] Woronick, C.L. Alcohol dehydrogenase from human liver (1975), Methods Enzymol., 41B, 369-374.
[Wagner 1983] Wagner, F.W.; Burger, A.R.; Vallee, B.L. Kinetic properties of human liver alcohol dehydrogenase: oxidation of alcohols by class I isoenzymes (1983), Biochemistry, 22, 1857-1863.
[Ditlow 1984] Ditlow, C.C.; Holmquist, B.; Morelock, M.M.; Vallee, B.L. Physical and enzymatic properties of a class II alcohol dehydrogenase isozyme of human liver: pi-ADH (1984), Biochemistry, 23, 6363-6368.
[Wagner 1984] Wagner, F.W.; Pares, X.; Holmquist, B.; Vallee, B.L. Physical and enzymatic properties of a class III isozyme of human liver alcohol dehydrogenase: chi-ADH (1984), Biochemistry, 23, 2193-2199.
[Bosron 1983] Bosron, W.F.; Magnes, L.J.; Li, T.K. Kinetic and electrophoretic properties of native and recombined isoenzymes of human liver alcohol dehydrogenase (1983), Biochemistry, 22, 1852-1857.
[Burnell 1989] Burnell, J.C.; Li, T.K.; Bosron, W.F. Purification and steady-state kinetic characterization of human liver beta 3 beta 3 alcohol dehydrogenase (1989), Biochemistry, 28, 6810-6815.
[Pares 1981] Pares, X.; Vallee, B.L. New human liver alcohol dehydrogenase forms with unique kinetic characteristics (1981), Biochem. Biophys. Res. Commun., 98, 122-130.
[Dafeldecker 1981a] Dafeldecker, W.P.; Pares, X.; Vallee, B.L.; Bosron, W.F.; Li, T.K. Simian liver alcohol dehydrogenase: isolation and characterization of isoenzymes from Saimiri sciureus (1981), Biochemistry, 20, 856-861.
[Pietruszko 1982] Pietruszko, R. Alcohol dehydrogenase from horse liver, steroid-active SS isoenzyme (1982), Methods Enzymol., 89, 429-435.
[Adolph 1991] Adolph, H.W.; Maurer, P.; Schneider-Bernloehr, H.; Sartorius, C.; Zeppezauer, M. Substrate specificity and stereoselectivity of horse liver alcohol dehydrogenase. Kinetic evaluation of binding and activation parameters controlling the catalytic cycles of unbranched, acyclic secondary alcohols and ketones as substrates of the native and active-site-specific Co(II)-substituted enzyme (1991), Eur. J. Biochem., 201, 615-625.
[Ryzewski 1977] Ryzewski, C.N.; Pietruszko, R. Horse liver alcohol dehydrogenase SS: purification and characterization of the homogenous isoenzyme (1977), Arch. Biochem. Biophys., 183, 73-82.
[Julia 1987] Julia, P.; Farres, J.; Pares, X. Characterization of three isoenzymes of rat alcohol dehydrogenase. Tissue distribution and physical and enzymatic properties (1987), Eur. J. Biochem., 162, 179-189.
[Mezey 1983] Mezey, E.; Potter, J.J. Separation and partial characterization of multiple forms of rat liver alcohol dehydrogenase (1983), Arch. Biochem. Biophys., 225, 787-794.
[Kedishvili 1995] Kedishvili, N.Y.; Bosron, W.F.; Stone, C.L.; Hurley, T.D.; Peggs, C.F.; Thomasson, H.R.; Popov, K.M.; Carr, L.G.; Edenberg, H.J.; Li, T.K. Expression and kinetic characterization of recombinant human stomach alcohol dehydrogenase. Active-site amino acid sequence explains substrate specificity copared with liver isozymes (1995), J. Biol. Chem., 270, 3625-3630.
[Nussrallah 1989] Nussrallah, B.A.; Dam, R.; Wagner, F.W. Characterization of Coturnix quail liver alcohol dehydrogenase enzymes (1989), Biochemistry, 28, 6245-6251.
[Winberg 1986] Winberg, J.O.; Hovik, R.; McKinley-McKee, J.S.; Juan, E.; Gonzalez-Duarte, R. Biochemical properties of alcohol dehydrogenase from Drosophila lebanonensis (1986), Biochem. J., 235, 481-490.
[Juan 1981] Juan, E.; Gonzalez-Duarte, R. Determination of some biochemical and structural features of alcohol dehydrogenases from Drosophila simulans and Drosophila virilis. Comparison of their properties with the Drosophila melanogaster Adhs enzyme (1981), Biochem. J., 195, 61-69.
[Rella 1987] Rella, R.; Raia, C.A.; Pensa, M.; Pisani, F.M.; Gambacorta, A.; de Rosa, M.; Rossi, M. A novel archaebacterial NAD+-dependent alcohol dehydrogenase. Purification and properties (1987), Eur. J. Biochem., 167, 475-479.
[Kinoshita 1985] Kinoshita, S.; Kakizono, T.; Kadota, K.; Das, K.; Taguchi, H. Purification of two alcohol dehydrogenases from Zymomonas mobilis and their properties (1985), Appl. Microbiol. Biotechnol., 22, 249-254.
[Grondal 1983] Grondal, E.J.M.; Betz, A.; Kreuzberg, K. Partial purification and properties of alcohol dehydrogenase from unicellular green alga Chlamydomonas moewusii (1983), Phytochemistry, 22, 1695-1699.
[Tihanyi 1989] Tihanyi, K.; Talbot, B.; Brzezinski, R.; Thirion, J.P. Purification and characterization of alcohol dehydrogenase from soybean (1989), Phytochemistry, 28, 1335-1338.
[Stiborova 1979] Stiborova, M.; Leblova, S. Kinetics of the reaction catalysed by rape alcohol dehydrogenase (1979), Phytochemistry, 18, 23-24.
[Langston 1980] Langston, P.J.; Pace, C.N.; Hart, G.E. Wheat alcohol dehydrogenase iszymes. Purification, characterization, and gene expression (1980), Plant Physiol., 65, 518-522.
[Langston 1979] Langston, P.J.; Hart, G.E.; Pace, C.N. Purification and partial characterization of alcohol dehydrogenase from wheat (1979), Arch. Biochem. Biophys., 196, 611-618.
[Mayne 1985] Mayne, M.G.; Lea, P.J. Properties of three sets of isoenzymes of alcohol dehydrogenase isolated from barley (Hordeum vulgare) (1985), Phytochemistry, 24, 1433-1438.
[Rudge 1986] Rudge, J.; Bickerstaff, G.F. Purification and properties of an alcohol dehydrogenase from Sporotrichum pulverulentum (1986), Enzyme Microb. Technol., 8, 120-124.
[Drewke 1988] Drewke, C.; Ciriacy, M. Overexpression, purification and properties of alcohol dehydrogenase IV from Saccharomyces cerevisiae (1988), Biochim. Biophys. Acta, 950, 54-60.
[Weinhold 1995] Weinhold, E.G.; Benner, S.A. Engineering yeast alcohol dehydrogenase. Replacing Trp54 by Leu broadens substrate specificity (1995), Protein Eng., 8, 457-461.
[Keung 1996] Keung, W.M. Isolation and characterization of three alcohol dehydrogenase isozymes from Syrian golden hamster (1996), Alcohol. Clin. Exp. Res., 20, 213-220.
[Yin 1990] Yin, S.J.; Wang, M.F.; Liao, C.S.; Chen, C.M.; Wu, C.W. Identification of a human stomach alcohol dehydrogenase with distinctive kinetic properties (1990), Biochem. Int., 22, 829-835.
[Osterman 1993] Osterman, J.C.; Chiang, Y.; Markwell, J. Characterization of mutation-induced changes in the maize (Zea mays L.) ADH1-1S1108 alcohol dehydrogenase (1993), Biochem. Genet., 31, 497-506.
[Hensgens 1993] Hensgens, C.M.H.; Vonck, J.; van Beeumen, J.; Bruggen, E.F.J.; Hansen, T.A. Purification and characterization of an oxygen-labile, NAD-dependent alcohol dehydrogenase from Desulfovibrio gigas (1993), J. Bacteriol., 175, 2859-2863.
[Hadizadeh 2004] Hadizadeh, M.; Keyhani, E. Detection and kinetic properties of alcohol dehydrogenase in dormant corm of Crocus sativus L (2004), Acta Hortic., 650, 127-139.
[Chinnawirotpisan 2003] Chinnawirotpisan, P.; Matsushita, K.; Toyama, H.; Adachi, O.; Limtong, S.; Theeragool, G. Purification and characterization of two NAD-dependent alcohol dehydrogenases (ADHs) induced in the quinoprotein ADH-deficient mutant of Acetobacter pasteurianus SKU1108 (2003), Biosci. Biotechnol. Biochem., 67, 958-965.
[Stroemberg 2002] Stroemberg, P.; Svensson, S.; Hedberg, J.J.; Nordling, E.; Hoog, J.O. Identification and characterisation of two allelic forms of human alcohol dehydrogenase 2 (2002), Cell. Mol. Life Sci., 59, 552-559.
[Fontaine 2002] Fontaine, F.R.; Dunlop, R.A.; Petersen, D.R.; Burcham, P.C. Oxidative bioactivation of crotyl alcohol to the toxic endogenous aldehyde crotonaldehyde: association of protein carbonylation with toxicity in mouse hepatocytes (2002), Chem. Res. Toxicol., 15, 1051-1058.
[Yoon 2002] Yoon, S.Y.; Noh, H.S.; Kim, E.H.; Kong, K.H. The highly stable alcohol dehydrogenase of Thermomicrobium roseum: purification and molecular characterization (2002), Comp. Biochem. Physiol. B, 132, 415-422.
[Martras 2004b] Martras, S.; Alvarez, R.; Martinez, S.E.; Torres, D.; Gallego, O.; Duester, G.; Farres, J.; de Lera, A.R.; Pares, X. The specificity of alcohol dehydrogenase with cis-retinoids. Activity with 11-cis-retinol and localization in retina (2004), Eur. J. Biochem., 271, 1660-1670.
[Vanni 2002] Vanni, A.; Anfossi, L.; Pessione, E.; Giovannoli, C. Catalytic and spectroscopic characterisation of a copper-substituted alcohol dehydrogenase from yeast (2002), Int. J. Biol. Macromol., 30, 41-45.
[Levin 2004] Levin, I.; Meiri, G.; Peretz, M.; Burstein, Y.; Frolow, F. The ternary complex of Pseudomonas aeruginosa alcohol dehydrogenase with NADH and ethylene glycol (2004), Protein Sci., 13, 1547-1556.
[Nosova 1997] Nosova, T.; Jousimies-Somer, H.; Kaihovaara, P.; Jokelainen, K.; Heine, R.; Salaspuro, M. Characteristics of alcohol dehydrogenases of certain aerobic bacteria representing human colonic flora (1997), Alcohol. Clin. Exp. Res., 21, 489-494.
[Inoue 2005] Inoue, K.; Makino, Y.; Itoh, N. Purification and characterization of a novel alcohol dehydrogenase from Leifsonia sp. strain S749: a promising biocatalyst for an asymmetric hydrogen transfer bioreduction (2005), Appl. Environ. Microbiol., 71, 3633-3641.
[Kazuoka 2007] Kazuoka, T.; Oikawa, T.; Muraoka, I.; Kuroda, S.; Soda, K. A cold-active and thermostable alcohol dehydrogenase of a psychrotorelant from Antarctic seawater, Flavobacterium frigidimaris KUC-1 (2007), Extremophiles, 11, 257-267.
[Koutsompogeras 2006] Koutsompogeras, P.; Kyriacou, A.; Zabetakis, I. Characterizing NAD-dependent alcohol dehydrogenase enzymes of Methylobacterium extorquens and strawberry (Fragaria x ananassa cv. Elsanta) (2006), J. Agric. Food Chem., 54, 235-242.
[Raia 1996] Raia, C.A.; Caruso, C.; Marino, M.; Vespa, N.; Rossi, M. Activation of Sulfolobus solfataricus alcohol dehydrogenase by modification of cysteine residue 38 with iodoacetic acid (1996), Biochemistry, 35, 638-647.
[Giordano 1999] Giordano, A.; Cannio, R.; La Cara, F.; Bartolucci, S.; Rossi, M.; Raia, C.A. Asn249Tyr substitution at the coenzyme binding domain activates Sulfolobus solfataricus alcohol dehydrogenase and increases its thermal stability. (1999), Biochemistry, 38, 3043-3054.
[Chong 2007] Chong, P.K.; Burja, A.M.; Radianingtyas, H.; Fazeli, A.; Wright, P.C. Proteome and transcriptional analysis of ethanol-grown Sulfolobus solfataricus P2 reveals ADH2, a potential alcohol dehydrogenase (2007), J. Proteome Res., 6, 3985-3994.
[Pennacchio 2008] Pennacchio, A.; Pucci, B.; Secundo, F.; La Cara, F.; Rossi, M.; Raia, C.A. Purification and characterization of a novel recombinant highly enantioselective short-chain NAD(H)-dependent alcohol dehydrogenase from Thermus thermophilus (2008), Appl. Environ. Microbiol., 74, 3949-3958.
[Kotrbova-Kozak 2007] Kotrbova-Kozak, A.; Kotrba, P.; Inui, M.; Sajdok, J.; Yukawa, H. Transcriptionally regulated adhA gene encodes alcohol dehydrogenase required for ethanol and n-propanol utilization in Corynebacterium glutamicum R (2007), Appl. Microbiol. Biotechnol., 76, 1347-1356.
[Li 2008] Li, G.Y.; Huang, K.L.; Jiang, Y.R.; Yang, D.L.; Ding, P. Preparation and characterization of Saccharomyces cerevisiae alcohol dehydrogenase immobilized on magnetic nanoparticles (2008), Int. J. Biol. Macromol., 42, 405-412.
[Abuin 2008] Abuin, E.; Lissi, E.; Leon, L. Kinetics of ethanol oxidation catalyzed by yeast alcohol dehydrogenase in aqueous solutions of sodium dodecylsulfate (2008), Protein J., 27, 247-252.
[Hoellrigl 2008] Hoellrigl, V.; Hollmann, F.; Kleeb, A.C.; Buehler, K.; Schmid, A. TADH, the thermostable alcohol dehydrogenase from Thermus sp. ATN1: a versatile new biocatalyst for organic synthesis (2008), Appl. Microbiol. Biotechnol., 81, 263-273.
[Pal 2009] Pal, S.; Park, D.H.; Plapp, B.V. Activity of yeast alcohol dehydrogenases on benzyl alcohols and benzaldehydes: characterization of ADH1 from Saccharomyces carlsbergensis and transition state analysis (2009), Chem. Biol. Interact., 178, 16-23.
[Pennacchio 2009] Pennacchio, A.; Esposito, L.; Zagari, A.; Rossi, M.; Raia, C.A. Role of Tryptophan 95 in substrate specificity and structural stability of Sulfolobus solfataricus alcohol dehydrogenase (2009), Extremophiles, 13, 751-761.
[Palma-Gutierrez 2008] Palma-Gutierrez, H.; Rodriguez-Zavala, J.; Jasso-Chavez, R.; Moreno-Sanchez, R.; Saavedra, E. Gene cloning and biochemical characterization of an alcohol dehydrogenase from Euglena gracilis (2008), J. Eukaryot. Microbiol., 55, 554-561.
[Kollock 2008] Kollock, R.; Frank, H.; Seidel, A.; Meinl, W.; Glatt, H. Oxidation of alcohols and reduction of aldehydes derived from methyl- and dimethylpyrenes by cDNA-expressed human alcohol dehydrogenases (2008), Toxicology, 245, 65-75.
[Pennacchio 2013a] Pennacchio, A.; Sannino, V.; Sorrentino, G.; Rossi, M.; Raia, C.A.; Esposito, L. Biochemical and structural characterization of recombinant short-chain NAD(H)-dependent dehydrogenase/reductase from Sulfolobus acidocaldarius highly enantioselective on diaryl diketone benzil (2013), Appl. Microbiol. Biotechnol., 97, 3949-3964.
[Pennacchio 2010a] Pennacchio, A.; Giordano, A.; Pucci, B.; Rossi, M.; Raia, C.A. Biochemical characterization of a recombinant short-chain NAD(H)-dependent dehydrogenase/reductase from Sulfolobus acidocaldarius (2010), Extremophiles, 14, 193-204.
[Elleuche 2013] Elleuche, S.; Fodor, K.; Klippel, B.; von der Heyde, A.; Wilmanns, M.; Antranikian, G. Structural and biochemical characterisation of a NAD+-dependent alcohol dehydrogenase from Oenococcus oeni as a new model molecule for industrial biotechnology applications (2013), Appl. Microbiol. Biotechnol., 97, 8963-8975.
[Giersberg 2012] Giersberg, M.; Degelmann, A.; Bode, R.; Piontek, M.; Kunze, G. Production of a thermostable alcohol dehydrogenase from Rhodococcus ruber in three different yeast species using the Xplor2 transformation/expression platform (2012), J. Ind. Microbiol. Biotechnol., 39, 1385-1396.
[Timpson 2012] Timpson, L.M.; Liliensiek, A.K.; Alsafadi, D.; Cassidy, J.; Sharkeym M.A.; Liddell, S.; Allers, T.; Paradisi, F. A comparison of two novel alcohol dehydrogenase enzymes (ADH1 and ADH2) from the extreme halophile Haloferax volcanii (2012), Appl. Microbiol. Biotechnol., 97, 195-203.
[Hirakawa 2004] Hirakawa, H.; Kamiya, N.; Kawarabayashi, Y.; Nagamune, T. Properties of an alcohol dehydrogenase from the hyperthermophilic archaeon Aeropyrum pernix K1 (2004), J. Biosci. Bioeng., 97, 202-206.
[Extance 2013] Extance, J.; Crennell, S.J.; Eley, K.; Cripps, R.; Hough, D.W.; Danson, M.J. Structure of a bifunctional alcohol dehydrogenase involved in bioethanol generation in Geobacillus thermoglucosidasius (2013), Acta Crystallogr. Sect. D, 69, 2104-2115.
[Wu 2013] Wu, X.; Zhang, C.; Orita, I.; Imanaka, T.; Fukui, T.; Xing, X.H. Thermostable alcohol dehydrogenase from Thermococcus kodakarensis KOD1 for enantioselective bioconversion of aromatic secondary alcohols (2013), Appl. Environ. Microbiol., 79, 2209-2217.
[Ying 2014] Ying, X.; Wang, Y.; Xiong, B.; Wu, T.; Xie, L.; Yu, M.; Wang, Z. Characterization of an allylic/benzyl alcohol dehydrogenase from Yokenella sp. strain WZY002, an organism potentially useful for the synthesis of alpha,beta-unsaturated alcohols from allylic aldehydes and ketones (2014), Appl. Environ. Microbiol., 80, 2399-2409.
[Kirmair 2015] Kirmair, L.; Seiler, D.L.; Skerra, A. Stability engineering of the Geobacillus stearothermophilus alcohol dehydrogenase and application for the synthesis of a polyamide 12 precursor (2015), Appl. Microbiol. Biotechnol., 99, 10501-10513.
[Liang 2014] Liang, J.J.; Zhang, M.L.; Ding, M.; Mai, Z.M.; Wu, S.X.; Du, Y.; Feng, J.X. Alcohol dehydrogenases from Kluyveromyces marxianus: heterologous expression in Escherichia coli and biochemical characterization (2014), BMC Biotechnol., 14, 45.
[Meadows 2014] Meadows, C.W.; Tsang, J.E.; Klinman, J.P. Picosecond-resolved fluorescence studies of substrate and cofactor-binding domain mutants in a thermophilic alcohol dehydrogenase uncover an extended network of communication (2014), J. Am. Chem. Soc., 136, 14821-14833.
[Nagel 2013] Nagel, Z.D.; Cun, S.; Klinman, J.P. Identification of a long-range protein network that modulates active site dynamics in extremophilic alcohol dehydrogenases (2013), J. Biol. Chem., 288, 14087-14097.
[Laadan 2014] Laadan, B.; Wallace-Salinas, V.; Carlsson, A.J.; Almeida, J.R.; Radstroem, P.; Gorwa-Grauslund, M.F. Furaldehyde substrate specificity and kinetics of Saccharomyces cerevisiae alcohol dehydrogenase 1 variants (2014), Microb. Cell Fact., 13, 112.
[Cheng 2013] Cheng, F.; Hu, T.; An, Y.; Huang, J.; Xu, Y. Purification and enzymatic characterization of alcohol dehydrogenase from Arabidopsis thaliana (2013), Protein Expr. Purif., 90, 74-77.
[Ashraf 2017a] Ashraf, R.; Rashid, N.; Kanai, T.; Imanaka, T.; Akhtar, M. Pcal_1311, an alcohol dehydrogenase homologue from Pyrobaculum calidifontis, displays NADH-dependent high aldehyde reductase activity (2017), Extremophiles, 21, 1101-1110.
[Campbell 2010] Campbell, E.; Wheeldon, I.; Banta, S. Broadening the cofactor specificity of a thermostable alcohol dehydrogenase using rational protein design introduces novel kinetic transient behavior (2010), Biotechnol. Bioeng., 107, 763-774 .
[Beer 2018] Beer, B.; Pick, A.; Doering, M.; Lommes, P.; Sieber, V. Substrate scope of a dehydrogenase from Sphingomonas species A1 and its potential application in the synthesis of rare sugars and sugar derivatives (2018), Microb. Biotechnol., 11, 747-758 .
[Solanki 2017] Solanki, K.; Abdallah, W.; Banta, S. Engineering the cofactor specificity of an alcohol dehydrogenase via single mutations or insertions distal to the 2'-phosphate group of NADP(H) (2017), Protein Eng. Des. Sel., 30, 373-380 .
[Huang 2018] Huang, L.; Sayoga, G.; Hollmann, F.; Kara, S. Horse liver alcohol dehydrogenase-catalyzed oxidative lactamization of amino alcohols (2018), ACS Catal., 8, 8680-8684 .
[Ashraf 2017b] Ashraf, R.; Rashid, N.; Basheer, S.; Aziz, I.; Akhtar, M. Glutathione-dependent formaldehyde dehydrogenase homolog from Bacillus subtilis strain R5 is a propanol-preferring alcohol dehydrogenase (2017), Biochemistry, 82, 13-23 .
[Guo 2019] Guo, X.; Feng, Y.; Wang, X.; Liu, Y.; Liu, W.; Li, Q.; Wang, J.; Xue, S.; Zhao, Z.K. Characterization of the substrate scope of an alcohol dehydrogenase commonly used as methanol dehydrogenase (2019), Bioorg. Med. Chem. Lett., 29, 1446-1449 .
[Ouyang 2021] Ouyang, Y.; Li, Q.; Kuang, X.; Wang, H.; Wu, J.; Ayepa, E.; Chen, H.; Abrha, G.; Zhang, Z.; Li, X.; Ma, M. YMR152W from Saccharomyces cerevisiae encoding a novel aldehyde reductase for detoxification of aldehydes derived from lignocellulosic biomass (2021), J. Biosci. Bioeng., 131, 39-46 .
[Liu 2009] Liu, X.; Dong, Y.; Zhang, J.; Zhang, A.; Wang, L.; Feng, L. Two novel metal-independent long-chain alkyl alcohol dehydrogenases from Geobacillus thermodenitrificans NG80-2 (2009), Microbiology, 155, 2078-2085 .